Silencing factor of the integrated stress response complex
Organism: Homo sapiens
Complex Portal accession: CPX-9141
Also called: SIFI complex
Assembly: A dimer of heterotrimer

E3 ubiquitin ligase complex which silences the cellular response to mitochondrial protein import stress. The complex turns off a general stress response after a specific stress event has been resolved by recognizing bifunctional substrate motifs that equally encode protein localization and degradation. Ubiquitinylates DELE1 (Q14154) a sensor of mitochondrial import stress, and EIF2AK1 (Q9BQI3), a kinase involved in the integrated stress response promoting the degradation of these proteins that actively mediate the cellular response to mitochondrial import stress.

Properties: A dimer of heterotrimers, consisting of UBR4, KCMF1 and calmodulin (CALM1, CALM2 or CALM3). UBR4 forms an antiparallel homodimer in the complex, creating a ring-shaped scaffold for substrate binding.

Gene Ontology: ubiquitin ligase complex (GO:0000151); HRI-mediated signaling (GO:0140468); ubiquitin protein ligase activity (GO:0061630)

Components:
1. UBR4 (E3 ubiquitin-protein ligase UBR4, UniProt Q5T4S7), 2 copies
2. KCMF1 (E3 ubiquitin-protein ligase KCMF1, UniProt Q9P0J7), 2 copies
3. one of CALM1 (Calmodulin-1, UniProt P0DP23), CALM2 (Calmodulin-2, UniProt P0DP24), CALM3 (Calmodulin-3, UniProt P0DP25), 2 copies

EC: 2.3.2.27
PDB structures: 9QX0, 9QWX, 9QWZ, 9QWU, 9NWD, 9NWE
Evidence: physical interaction evidence used in manual assertion (ECO:0000353); wwpdb:9D9Z
References: PMID 40328314, PMID 40875847, PMID 38297121